# FAM20C (FAM20C golgi associated secretory pathway kinase)

Organism: Homo sapiens
Source: iPTMnet

Substrates (phosphorylation sites) (93):
- CSF1 (colony stimulating factor 1): T266 (UniProt); PMID 26091039
- APOA5 (apolipoprotein A5): T55 (UniProt); PMID 26091039
- IL6 (interleukin 6): S81 (UniProt); PMID 26091039
- PDIA6 (protein disulfide isomerase family A member 6): S156 (UniProt); PMID 26091039
- NOTUM (notum, palmitoleoyl-protein carboxylesterase): S81 (UniProt); PMID 26091039
- MGAT4A (alpha-1,3-mannosyl-glycoprotein 4-beta-N-acetylglucosaminyltransferase A): S474 (UniProt); PMID 26091039
- CDH2 (cadherin 2): S135 (UniProt); S96 (UniProt); PMID 26091039
- C4A (complement C4A (Chido/Rodgers blood group)): S918 (UniProt); PMID 26091039
- PRSS23 (serine protease 23): S109 (UniProt); PMID 26091039
- PRKCSH (PRKCSH beta subunit of glucosidase II): S168 (UniProt); S24 (UniProt); PMID 26091039
- PRH1 (proline rich protein HaeIII subfamily 1): S24 (UniProt); S38 (UniProt); PMID 10858503
- ERO1A (endoplasmic reticulum oxidoreductase 1 alpha): S145 (UniProt); PMID 29858230
- QSOX1 (quiescin sulfhydryl oxidase 1): S426 (UniProt); PMID 26091039
- FSTL1 (follistatin like 1): S165 (UniProt); PMID 26091039
- C3 (complement C3): S1321 (UniProt); S1573 (UniProt); S297 (UniProt); S303 (UniProt); S38 (UniProt); S672 (UniProt); S70 (UniProt); S968 (UniProt); PMID 26091039
- AHSG (alpha 2-HS glycoprotein): S135 (UniProt); S138 (UniProt); S325 (UniProt); S328 (UniProt); S330 (UniProt); T319 (UniProt); PMID 26091039, 11439093, 24275569
- TF (transferrin): S389 (UniProt); S685 (UniProt); PMID 26091039
- GAS6 (growth arrest specific 6): S71 (UniProt); PMID 26091039
- LAMB2 (laminin subunit beta 2): S1532 (UniProt); PMID 26091039
- FN1 (fibronectin 1): S2475 (UniProt); PMID 17081983
- LTBP1 (latent transforming growth factor beta binding protein 1): S1414 (UniProt); PMID 26091039
- FSTL3 (follistatin like 3): S255 (UniProt); PMID 26091039
- APLP2 (amyloid beta precursor like protein 2): S590 (UniProt); PMID 26091039
- APOL1 (apolipoprotein L1): S311 (UniProt); S314 (UniProt); PMID 24275569
- FGA (fibrinogen alpha chain): S364 (UniProt); S45 (UniProt); S524 (UniProt); S560 (UniProt); S56 (UniProt); S609 (UniProt); PMID 26091039, 24275569, 18088087
- TNC (tenascin C): S72 (UniProt); PMID 24275569
- AFP (alpha fetoprotein): S111 (UniProt); S115 (UniProt); S117 (UniProt); S344 (UniProt); S444 (UniProt); S445 (UniProt); PMID 26091039
- MIA3 (MIA SH3 domain ER export factor 3): S1906 (UniProt); S226 (UniProt); S229 (UniProt); PMID 18669648, 26091039
- F5 (coagulation factor V): S859 (UniProt); PMID 26091039
- CHGB (chromogranin B): S130 (UniProt); S225 (UniProt); S367 (UniProt); S377 (UniProt); S380 (UniProt); PMID 26091039, 24275569
- P4HB (prolyl 4-hydroxylase subunit beta): S357 (UniProt); PMID 26091039
- SERPINA10 (serpin family A member 10): S56 (UniProt); PMID 26091039
- PCSK9 (proprotein convertase subtilisin/kexin type 9): S47 (UniProt); S688 (UniProt); PMID 18498363, 17081983
- GOLM1 (golgi membrane protein 1): S309 (UniProt); PMID 26091039
- CCN1 (cellular communication network factor 1): S188 (UniProt); PMID 26091039
- TIMP1 (TIMP metallopeptidase inhibitor 1): S178 (UniProt); PMID 26091039
- CP (ceruloplasmin): S722 (UniProt); PMID 26091039
- ADAM10 (ADAM metallopeptidase domain 10): T719 (UniProt); PMID 23186163
- CKAP4 (cytoskeleton associated protein 4): S232 (UniProt); PMID 26091039
- FBN1 (fibrillin 1): S2702 (UniProt); PMID 24275569
- ITIH2 (inter-alpha-trypsin inhibitor heavy chain 2): S466 (UniProt); S60 (UniProt); S886 (UniProt); PMID 26091039, 24275569
- SERPINC1 (serpin family C member 1): S68 (UniProt); T63 (UniProt); PMID 24275569, 26091039
- FUCA2 (alpha-L-fucosidase 2): S301 (UniProt); PMID 26091039
- DNAJC3 (DnaJ heat shock protein family (Hsp40) member C3): S274 (UniProt); PMID 26091039
- VCAN (versican): S2116 (UniProt); PMID 24275569
- VGF (VGF nerve growth factor inducible): S420 (UniProt); T424 (UniProt); PMID 26091039
- EVA1A (eva-1 homolog A, regulator of programmed cell death): S114 (UniProt); PMID 26091039
- CHRDL2 (chordin like 2): S182 (UniProt); PMID 26091039
- IGFBP3 (insulin like growth factor binding protein 3): S148 (UniProt); S201 (UniProt); PMID 26091039
- IGFBP1 (insulin like growth factor binding protein 1): S156 (UniProt); S194 (UniProt); S199 (UniProt); S242 (UniProt); S45 (UniProt); T157 (UniProt); T193 (UniProt); PMID 26091039, 19765076
- ANO8 (anoctamin 8): S801 (UniProt); PMID 26091039
- MXRA8 (matrix remodeling associated 8): S228 (UniProt); PMID 26091039
- HSP90B1 (heat shock protein 90 beta family member 1): S306 (UniProt); PMID 20068231
- APP (amyloid beta precursor protein): S441 (UniProt); PMID 26091039
- SERPIND1 (serpin family D member 1): S37 (UniProt); PMID 26091039
- APOB (apolipoprotein B): S4048 (UniProt); PMID 24275569
- SPOCK2 (SPARC (osteonectin), cwcv and kazal like domains proteoglycan 2): S72 (UniProt); PMID 26091039
- MATN3 (matrilin 3): S441 (UniProt); T442 (UniProt); PMID 26091039
- FGG (fibrinogen gamma chain): S68 (UniProt); PMID 26091039
- IGFBP5 (insulin like growth factor binding protein 5): S116 (UniProt); PMID 26091039
- HRC (histidine rich calcium binding protein): S119 (UniProt); S145 (UniProt); S358 (UniProt); S431 (UniProt); S494 (UniProt); S567 (UniProt); T76 (UniProt); PMID 26091039
- CST3 (cystatin C): S43 (UniProt); PMID 26091039
- TMEM132A (transmembrane protein 132A): S529 (UniProt); PMID 26091039
- BPIFB2 (BPI fold containing family B member 2): S60 (UniProt); T52 (UniProt); PMID 26091039
- LAMC1 (laminin subunit gamma 1): S1149 (UniProt); PMID 26091039
- FGF23 (fibroblast growth factor 23): S180 (SIGNOR); S180 (UniProt); PMID 24706917, 31932717
- WFS1 (wolframin ER transmembrane glycoprotein): S32 (UniProt); T30 (UniProt); PMID 23186163, 26091039
- PNPLA2 (patatin like domain 2, triacylglycerol lipase): S404 (UniProt); PMID 22733971
- RCN1 (reticulocalbin 1): S80 (UniProt); PMID 24275569
- IGFBP7 (insulin like growth factor binding protein 7): S239 (UniProt); PMID 26091039
- CALU (calumenin): S69 (UniProt); PMID 26091039
- MSLN (mesothelin): S200 (UniProt); PMID 26091039
- PROC (protein C, inactivator of coagulation factors Va and VIIIa): S347 (UniProt); PMID 26091039
- MBTPS1 (membrane bound transcription factor peptidase, site 1): S168 (UniProt); PMID 26091039
- SPP1 (secreted phosphoprotein 1): S191 (UniProt); S195 (UniProt); S215 (UniProt); S219 (UniProt); S224 (UniProt); S228 (UniProt); S234 (UniProt); S239 (UniProt); S243 (UniProt); S254 (UniProt); S258 (UniProt); S263 (UniProt); S267 (UniProt); S26 (UniProt); S270 (UniProt); S275 (UniProt); S27 (UniProt); S280 (UniProt); S291 (UniProt); S303 (UniProt); S308 (UniProt); S310 (UniProt); S311 (UniProt); S62 (UniProt); S63 (UniProt); T190 (UniProt); T237 (UniProt); PMID 15869464, 26091039
- VWA1 (von Willebrand factor A domain containing 1): S74 (UniProt); S80 (UniProt); S93 (UniProt); PMID 26091039
- LAMB1 (laminin subunit beta 1): S1478 (UniProt); S1496 (UniProt); S1666 (UniProt); S1682 (UniProt); PMID 26091039
- SDC2 (syndecan 2): S115 (UniProt); PMID 26091039
- ALB (albumin): S29 (UniProt); S82 (UniProt); S89 (UniProt); T107 (UniProt); PMID 26091039, 18318008, 24275569
- APOE (apolipoprotein E): S147 (UniProt); PMID 24275569
- KTN1 (kinectin 1): S75 (UniProt); PMID 18669648
- GPC3 (glypican 3): S352 (UniProt); PMID 26091039
- TGOLN2 (trans-golgi network protein 2): S221 (UniProt); S298 (UniProt); S351 (UniProt); S71 (UniProt); T302 (UniProt); PMID 26091039, 23186163, 24275569, 18669648
- IGFBP4 (insulin like growth factor binding protein 4): S255 (UniProt); PMID 26091039
- LGALS1 (galectin 1): S30 (UniProt); PMID 26091039
- NUCB1 (nucleobindin 1): S369 (UniProt); S86 (UniProt); T148 (UniProt); PMID 26091039, 24275569
- APOA2 (apolipoprotein A2): S54 (UniProt); S68 (UniProt); PMID 26091039, 19824718
- BMP4 (bone morphogenetic protein 4): S91 (UniProt); PMID 26091039
- MELTF (melanotransferrin): S462 (UniProt); PMID 26091039
- STC2 (stanniocalcin 2): S250 (UniProt); S251 (UniProt); T254 (UniProt); PMID 26091039
- SERPINA1 (serpin family A member 1): S38 (UniProt); PMID 26091039
- KNG1 (kininogen 1): S332 (UniProt); PMID 19824718
- MFGE8 (milk fat globule EGF and factor V/VIII domain containing): S42 (UniProt); PMID 26091039
